Automatic matches of the figure's words to Homo sapiens gene names (unchecked): E2F5, FAS, NLK, ATG5, MTOR, DUSP6, DUSP5, PTPN22, PTEN, CD69

Caption: HBx-induced mIR-181a in HBV-HCC immune pathways: This HBx-upregulated miRNA promotes cell proliferation in the TP53 pathway by repressing cell cycle controls like E2F5 and it exerts an anti-apoptotic influence by repressing FAS/ATG5 to promote cell survival; in the P13K/MAPK this upregulated miRNA also promotes carcinogenesis by promoting MTOR signaling as a result of repressing PTEN. In the innate immune pathways, this miRNA promotes an anti-inflammotory response by repressing Ilα and C-FOS/IL-6/TNFα in monocytes and DCs respectively; in NKs this miRNA upregulates NKs by repressing NLK, which then fails to repress NOTCH induced induction of NKs; in T-cells this miRNA represses DUSP5/6/SHP2/PTPN22 to increase TCR signaling induced stimulation of T-cells; however, this upregulated miRNA also represses T-cell production by reducing CD69 expression; in early stage leukopiesis this miRNA can also promote B-cell to T-cell differentiation in favor of B-cells by repressing DUSP5/6/SHP2/PTPN22.
Paper: The Multiple Roles of Hepatitis B Virus X Protein (HBx) Dysregulated MicroRNA in Hepatitis B Virus-Associated Hepatocellular Carcinoma (HBV-HCC) and Immune Pathways. Kurt Sartorius, et al. Viruses. 2020 Jul;12(7):746. PMC7412373, F3
Pathway figure: Multiple Roles of Hepatitis B Virus X Protein (HBx) Dysregulated MicroRNA in Hepatitis B Virus-Associated Hepatocellular Carcinoma (HBV-HCC) and Immune Pathways
